# SAG1910 regulon

Organism: Streptococcus sanguinis SK36
Source: RegPrecise 3
Regulator type: Transcription factor
Regulation mode: repressor
Size: 2 genes in 2 operons
Method: comparative genomics reconstruction; positions are relative to the first gene's start codon

Regulated operons:
Operon SDEG_0249
  Site: AATTGCTAACTAGTAATT at -83 (score 5.4)
  SDEG_0249 (SSA_1386): Predicted NADPH-dependent FMN reductase
Operon SAG0731
  Site: TATCACTAATTAGTTATA at -54 (score 5.9)
  SAG0731 (SSA_2106): Predicted oxidoreductase

Biological process: unknown
Regulator family: MarR
Regulator locus tag: SSA_1385
Regulog: SAG1910 - Streptococcaceae
